Organism: Homo sapiens
Category: Metabolite Pathway / Drug Action

Description:
Tocainide is an orally active class 1b antiarrhythmic agent that interferes with cardiac sodium channels and typically used to treat ventricular arrhythmias. It is used to treat conditions including sustained ventricular tachycardia, ventricular pre-excitation and cardiac dysrhythmias. Tocainide is a primary amine analog of lidocaine with antiarrhythmic properties useful in the treatment of ventricular arrhythmias. Tocainide, like lidocaine, produces dose dependent decreases in sodium and potassium conductance, thereby decreasing the excitability of myocardial cells. In experimental animal models, the dose-related depression of sodium current is more pronounced in ischemic tissue than in normal tissue. Tocainide is a Class I antiarrhythmic compound with electrophysiologic properties in man similar to those of lidocaine, but dissimilar from quinidine, procainamide, and disopyramide.Tocainide binds preferentially to the inactive state of the sodium channels. The antiarrhythmic actions are mediated through effects on sodium channels in Purkinje fibers. It also possesses some anticholinergic and local anesthetic properties. Side effects of tocainide include nausea, vomiting, headaches, feeling dizzy, or feeling hot and flushed.

Proteins:
Voltage-dependent P/Q-type calcium channel subunit alpha-1A (CACNA1A, O00555); Voltage-dependent L-type calcium channel subunit beta-1 (CACNB1, Q02641); Voltage-dependent calcium channel subunit alpha-2/delta-2 (CACNA2D2, Q9NY47); Ryanodine receptor 2 (RYR2, Q92736); Tropomyosin alpha-1 chain (TPM1, P09493); Tropomyosin beta chain (TPM2, P07951); Potassium voltage-gated channel subfamily D member 3 (KCND3, Q9UK17); Kv channel-interacting protein 2 (KCNIP2, Q9NS61); Potassium voltage-gated channel subfamily E member 2 (KCNE2, Q9Y6J6); Potassium voltage-gated channel subfamily H member 2 (KCNH2, Q12809); Putative Dol-P-Glc:Glc(2)Man(9)GlcNAc(2)-PP-Dol alpha-1,2-glucosyltransferase (ALG10B, Q5I7T1); Potassium voltage-gated channel subfamily KQT member 1 (KCNQ1, P51787); Potassium voltage-gated channel subfamily E member 1 (KCNE1, P15382); ATP-binding cassette sub-family C member 8 (ABCC8, Q09428); ATP-sensitive inward rectifier potassium channel 8 (KCNJ8, Q15842); ATP-sensitive inward rectifier potassium channel 11 (KCNJ11, Q14654); ATP-binding cassette sub-family C member 9 (ABCC9, O60706); Inward rectifier potassium channel 2 (KCNJ2, P63252); Inward rectifier potassium channel 4 (KCNJ4, P48050); Potassium voltage-gated channel subfamily A member 5 (KCNA5, P22460); Disks large homolog 1 (DLG1, Q12959); G protein-activated inward rectifier potassium channel 1 (KCNJ3, P48549); G protein-activated inward rectifier potassium channel 4 (KCNJ5, P48544); Potassium channel subfamily K member 1 (KCNK1, O00180); Potassium/sodium hyperpolarization-activated cyclic nucleotide-gated channel 4 (HCN4, Q9Y3Q4); Voltage-dependent T-type calcium channel subunit alpha-1H (CACNA1H, O95180); Voltage-dependent T-type calcium channel subunit alpha-1G (CACNA1G, O43497); Sodium channel protein type 5 subunit alpha (SCN5A, Q14524); cAMP-dependent protein kinase catalytic subunit alpha (PRKACA, P17612); cAMP-dependent protein kinase type I-alpha regulatory subunit (PRKAR1A, P10644)

Compounds and other labels in the diagram:
Calcium; Potassium; Sodium; Tocainide; Troponin

References:
PMID 29126136, PMID 30000176, PMID 6411445, PMID 15046072, PMID 8809036, PMID 11159936, PMID 21349352, PMID 23280837, PMID 28895081, PMID 11287421, PMID 10676964, PMID 11263977, PMID 11034315, PMID 11101505, PMID 15368194, PMID 19412172, PMID 8159766, PMID 9600240

Pathway: Tocainide Sodium Channel Cardiac Muscle Relaxation Action Pathway (SMP0126519, PW128118)